An overview of one-carbon metabolism and the established/future therapeutics that target this pathway
One-carbon metabolism in cancer. Alice C Newman, et al. Br J Cancer. 2017 Jun 6;116(12):1499-1504. PMC5518849, Figure 1

An overview of one-carbon metabolism and the established/future therapeutics that target this pathway. One-carbon metabolic pathways with established chemotherapeutics highlighted in green and possible targets for future interventions highlighted in red. Solid red lines indicate interventions that are currently in development. Dashed lines indicate possible targets that may be subject to further investigation. Enzymes that regulate these pathways are circled. Serine can be obtained from the diet, or synthesised de novo from the glycolytic intermediate, 3-PG by the SSP, of which PHGDH is a key enzyme. Dietary folate is converted by DHFR first to DHF and then to THF, a one-carbon unit acceptor. Serine is catabolised to glycine by SHMT1/2, which yields a one-carbon unit (C1) that is accepted by THF to form methylene-THF. Methylene-THF can then be converted to formyl-THF via the intermediate methenyl-THF by the action of MTHFD1/2/1L. Formyl-THF donates its one-carbon unit to purine synthesis. Methylene-THF can either donate its one-carbon unit to thymidylate synthesis or be converted by MTHFR to methyl-THF, which supplies one-carbon units for methionine recycling.

Text mining of the figure suggests these Homo sapiens genes: DHFR, PHGDH, MTHFD1, TYMS, MTHFR
